# B box and SPRY domain-containing protein (gene BSPRY, UniProt Q5W0U4, HMDBP07475, locus 9q32)

Organism: Homo sapiens
Location: Cytoplasm; Peripheral membrane protein; Membrane
General function: Involved in zinc ion binding
Specific function: May regulate epithelial calcium transport by inhibiting TRPV5 activity
Domains: zf-B_box (PF00643), SPRY (PF00622)

## Associated metabolites
Calcium

## Gene Ontology
Component: cell part; intracellular
Function: ion binding; cation binding; metal ion binding; binding; transition metal ion binding; zinc ion binding

## References
PMID 14702039, PMID 15489334, PMID 15164053, PMID 10978534